MNXR131629: cathepsin B

Reaction: Benzyloxycarbonyl-Phe-Arg + 4-nitroaniline = Benzyloxycarbonyl-Phe-Arg-p-nitroanilide + H2O
Not balanced or not checked.
EC numbers: 3.4.22.1 (cathepsin B)

The same reaction in each source database:
- SABIO-RK 12955: H2O + Benzyloxycarbonyl-Phe-Arg-p-nitroanilide = 4-Nitroaniline + Benzyloxycarbonyl-Phe-Arg
